Type: protein
Organism: Homo sapiens

Targets:
[this protein] up-regulates ECM_disassembly (phenotype) (indirect). PMID 11920402
[this protein] up-regulates the quantity of peptide antigen (small molecule) by chemical modification. PMID 31810556
[this protein] down-regulates the quantity of oligopeptide (small molecule) by chemical modification. PMID 31810556
[this protein] destabilizes BGLAP by cleavage at Gly58. PMID 9076588

Regulator: CTSS
Identifier: P25774
Protein name: Cathepsin S